ACSL3: innate immunity interactions
Curated in InnateDB. Organism: Homo sapiens.

ADRB2 physically associates with ACSL3 (physical association). affinity chromatography technology, epithelial cell, embryonic kidney cell line, PMID 23798571